# Ornithine carbamoyltransferase (gene ARGF, UniProt Q01326, HMDBP12568); also called OTCase

Organism: Neisseria mucosa
EC: 2.1.3.3
Specific function: Reversibly catalyzes the transfer of the carbamoyl group from carbamoyl phosphate (CP) to the N(epsilon) atom of ornithine (ORN) to produce L-citrulline.
Domains: OTCace (PF00185), OTCace_N (PF02729)

## Pathways
L-arginine biosynthesis

## Associated metabolites
Carbamoyl

## Gene Ontology
Biological process: arginine biosynthetic process
Cellular component: cytoplasm
Molecular function: amino acid binding; ornithine carbamoyltransferase activity

## References
PMID 1406254, PMID 10368955